Organism: Escherichia coli K-12 MG1655
EC: 3.2.-.-
Location: Cytoplasmic
General function: Involved in hydrolase activity, hydrolyzing N-glycosyl compounds
Specific function: Hydrolyzes with equal efficiency cytidine or uridine to ribose and cytosine or uracil, respectively

## Reactions
Cytidine + Water => Cytosine + Ribose (R02137; PMID 21988831)
Water + Uridine => Ribose + Uracil (PMID 21988831)
Cytidine + Water => D-ribose + Cytosine
Uridine + Water => D-ribose + Uracil

## Metabolites
Cytidine; Cytosine; Ribose; Uracil; Uridine; Water

## Gene Ontology
Function: catalytic activity; hydrolase activity; hydrolase activity, acting on glycosyl bonds; hydrolase activity, hydrolyzing N-glycosyl compounds

## References
PMID 9278503, PMID 16738553, PMID 8905232, PMID 11027694

Protein: Pyrimidine-specific ribonucleoside hydrolase rihA (rihA, b0651, UniProt P41409); also called Cytidine/uridine-specific hydrolase